Dedd2 (MGI:MGI:1914629)
Organism: Mus musculus
Type: Gene Ontology causal activity model

Annotated activities:
- Dedd2 acts causally upstream of or within regulation of apoptotic process [automatically integrated combinatorial: PMID 12819136]
- Dedd2 acts causally upstream of or within apoptotic process [automatically integrated combinatorial: PMID 12819136]
Other statements:
- Dedd2 (located in nucleus) [sequence alignment: PMID 12527898]